Automatic matches of the figure's words to Homo sapiens gene names (unchecked): MAVS, TAB2, TRAF6, TBK1, TAB3, IRF3, IRF7, TLR3

Caption: Group-B enterovirus proteinase activities impair type 1 signaling pathway activation in infected cells. Enterovirus proteinase 3C (3Cpro) and 2Apro are mainly involved in downregulation of type I IFN, pro-inflammatory cytokines at different stages. The interacting cellular signaling molecules with different viral proteins are indicated at each level. (MDA5: melanoma-differentiation-associated protein 5, RIG-I: retinoic acid-inducible gene 1, MAVS: mitochondrial antiviral-signaling protein, TBK1: TANK-binding kinase 1, IRF3/7: Interferon Regulatory Factor 3/7, TRIF: TIR-domain-containing adapter-inducing interferon-β, TLR: toll-like receptors, TRAF6: TNF receptor-associated factor 6, TAK1: transforming growth factor-β activated kinase 1, TAB2/3: TGF-β Activated Kinase 2/3, IFNs: interferons).
Paper: Structures and Functions of Viral 5′ Non-Coding Genomic RNA Domain-I in Group-B Enterovirus Infections. Marie Glenet, et al. Viruses. 2020 Sep;12(9):919. PMC7552046, Figure 5
Pathway figure: Group-B enterovirus proteinase activities impair type 1 signaling pathway activation in infected cells
